# References for The EPG-3/VMP1 (EPG/VPM) Scramblase Family (TC 8.A.97)

Kirk, L.M., S.W. Ti, H.I. Bishop, M. Orozco-Llamas, M. Pham, J.S. Trimmer, and E. Díaz. (2016). Distribution of the SynDIG4/proline-rich transmembrane protein 1 in rat brain. J Comp Neurol 524: 2266-2280.
Liu, X., H. Du, Y. Pan, and X. Li. (2023). New insights into the effect of VMP1 on the treatment of pressure overload-induced pathological cardiac hypertrophy: Involving SERCA-regulated autophagic flux. Microvasc Res 150: 104572.
Manil-Ségalen, M., C. Lefebvre, C. Jenzer, M. Trichet, C. Boulogne, B. Satiat-Jeunemaitre, and R. Legouis. (2014). The C. elegans LC3 acts downstream of GABARAP to degrade autophagosomes by interacting with the HOPS subunit VPS39. Dev Cell 28: 43-55.
Morishita, H., Y.G. Zhao, N. Tamura, T. Nishimura, Y. Kanda, Y. Sakamaki, M. Okazaki, D. Li, and N. Mizushima. (2019). A critical role of VMP1 in lipoprotein secretion. Elife 8:.
Sauermann, M., O. Sahin, H. Sültmann, F. Hahne, S. Blaszkiewicz, M. Majety, K. Zatloukal, L. Füzesi, A. Poustka, S. Wiemann, and D. Arlt. (2008). Reduced expression of vacuole membrane protein 1 affects the invasion capacity of tumor cells. Oncogene 27: 1320-1326.
Tenta, M., J. Eguchi, and J. Wada. (2022). Roles of Transmembrane Protein 97 (TMEM97) in Adipose Tissue and Skeletal Muscle. Acta Med Okayama 76: 235-245.
Tian, Y., Z. Li, W. Hu, H. Ren, E. Tian, Y. Zhao, Q. Lu, X. Huang, P. Yang, X. Li, X. Wang, A.L. Kovács, L. Yu, and H. Zhang. (2010). C. elegans screen identifies autophagy genes specific to multicellular organisms. Cell 141: 1042-1055.
Zhang, T., Y.E. Li, Y. Yuan, X. Du, Y. Wang, X. Dong, H. Yang, and S. Qi. (2021). TMEM41B and VMP1 are phospholipid scramblases. Autophagy 17: 2048-2050.
Zhao, Y.G., Y. Chen, G. Miao, H. Zhao, W. Qu, D. Li, Z. Wang, N. Liu, L. Li, S. Chen, P. Liu, D. Feng, and H. Zhang. (2017). The ER-Localized Transmembrane Protein EPG-3/VMP1 Regulates SERCA Activity to Control ER-Isolation Membrane Contacts for Autophagosome Formation. Mol. Cell 67: 974-989.e6.